MNXR172777: glycine hydroxymethyltransferase

Reaction: holo-SHMT2 = apo-SHMT2 + pyridoxal 5'-phosphate
Not balanced or not checked.
Compounds:
- holo-SHMT2 (MNXM1100152; sabiorkM:31004)
- apo-SHMT2 (MNXM1100153; sabiorkM:31005)
- pyridoxal 5'-phosphate (MNXM161; chebi:597326), C8H8NO6P, charge -2, SMILES CC1=C(O)C(C=O)=C(COP(=O)([O-])[O-])C=N1
EC numbers: 2.1.2.1 (glycine hydroxymethyltransferase)

The same reaction in each source database:
- SABIO-RK 14979: Pyridoxal phosphate + apo-SHMT2 = holo-SHMT2
